CCR5 (chemokine (C-C motif) receptor 5)
Signalling relations curated in SPIKE. Organism: Homo sapiens.

Member of: Rhodopsin-gamma (family)
Upstream: CCL3L1 activates (+) CCR5 by physical interaction [Miyakawa 2002, PMID 11734558]
Upstream: CCL5 activates (+) CCR5 by physical interaction [Blanpain 1999, PMID 10477718]
Upstream: CCL8 activates (+) CCR5 by physical interaction [Blanpain 1999, PMID 10477718]
Upstream: CCL4 activates (+) CCR5 by physical interaction [Bondue 2002, PMID 12427015] [Raport 1996, PMID 8663314]
Interacts with: CCL18 (Y2H) [PMID 17145710]; MED10 (Y2H) [PMID 17145710]; ANKRD24 (Y2H) [PMID 17145710]; RPLP1 (Y2H) [PMID 17145710]; ZCCHC10 (Y2H) [PMID 17145710]; EXOSC4 (Y2H) [PMID 17145710]; RPA2 (Y2H) [PMID 17145710]; MED9 (Y2H) [PMID 17145710]; MED29 (Y2H) [PMID 17145710]; MYH9 (Y2H) [PMID 17145710]; MNAT1 (Y2H) [PMID 17145710]; MLLT3 (Y2H) [PMID 17145710]; SULT1E1 (Y2H) [PMID 17145710]; SSR1 (Y2H) [PMID 17145710]; LAMA4 (Y2H) [PMID 17145710]; TAF9 (Y2H) [PMID 17145710]; TP53BP2 (Y2H) [PMID 17145710]; TMSB4X (Y2H) [PMID 17145710]; TGIF1 (Y2H) [PMID 17145710]; CKS2 (Y2H) [PMID 17145710]; TTR (Y2H) [PMID 17145710]; ARL6IP5 (IP) [PMID 15757671]; EGFR (Y2H) [PMID 17145710]; DYNLL1 (Y2H) [PMID 17145710]; PHYHIP (Y2H) [PMID 17145710]
Interacts with: TRDMT1 (Y2H) [PMID 17145710]; PQBP1 (Y2H) [PMID 17145710]; COX17 (Y2H) [PMID 17145710]; LSM3 (Y2H) [PMID 17145710]; RNF10 (Y2H) [PMID 17145710]; PAPSS1 (Y2H) [PMID 17145710]; RSRC1 (Y2H) [PMID 17145710]; MRPL42 (Y2H) [PMID 17145710]; ITSN1 (Y2H) [PMID 17145710]; LAMTOR5 (Y2H) [PMID 17145710]; CREB3 (Y2H) [PMID 17145710]; MAD2L1BP (Y2H) [PMID 17145710]; AXIN1 (Y2H) [PMID 17145710]; PRAF2 (IP) [PMID 15757671]; PSMD11 (Y2H) [PMID 17145710]; PSG9 (Y2H) [PMID 17145710]; PTPRCAP (Y2H) [PMID 17145710]; PTPN4 (Y2H) [PMID 17145710]; RAB27A (Y2H) [PMID 17145710]; MED19 (Y2H) [PMID 17145710]; RFC5 (Y2H) [PMID 17145710]; PLAUR (Y2H) [PMID 17145710]; SERPINB9 (Y2H) [PMID 17145710]; POLR2C (Y2H) [PMID 17145710]; POLE2 (Y2H) [PMID 17145710]
Interacts with: HSPE1 (Y2H) [PMID 17145710]; EIF3F (Y2H) [PMID 17145710]; CRADD (Y2H) [PMID 17145710]; PFN2 (Y2H) [PMID 17145710]; CD4 (Y2H) [PMID 17145710]; BTBD2 (Y2H) [PMID 17145710]; NEU1 (Y2H) [PMID 17145710]; ARIH2 (Y2H) [PMID 17145710]; ORMDL3 (Y2H) [PMID 17145710]; PAFAH1B3 (Y2H) [PMID 17145710]; PAEP (Y2H) [PMID 17145710]; FAS (Y2H) [PMID 17145710]; BRMS1 (Y2H) [PMID 17145710]; GRB2 (Y2H) [PMID 17145710]; PCDHA4 (Y2H) [PMID 17145710]; UBQLN4 (Y2H) [PMID 17145710]; KIF1B (Y2H) [PMID 17145710]; CXCR4 (Y2H) [PMID 15660419, 17145710]; TMPRSS3 (Y2H) [PMID 17145710]; STMN2 (Y2H) [PMID 17145710]; GADD45G (Y2H) [PMID 17145710]; MAGED2 (Y2H) [PMID 17145710]; ZNF24 (Y2H) [PMID 17145710]